Caption: Role of melatonin and its cognate receptors in pain-relieving signal pathways. The binding of melatonin to MT2 receptors expressed on glutamatergic neurons mediates anti-nociceptive effects. This interaction results in the activation of the PKCη signaling pathway and in turn suppresses mitogen-activated protein kinase (MAPK) and calcium signaling. The interaction of melatonin with various neurotransmitter receptors, including gamma-aminobutyric acid (GABA)ergic (GABAA), produces anti-nociceptive effects. Furthermore, melatonin binds opioid and NMDA receptors to mediate downstream signaling, resulting in anti-nociceptive effects. Additionally, melatonin modulates ion flow by binding to Kir3 K+ channel which activates the outflow of K+ ions in the central nervous system. Conversely, melatonin inhibits the activities of sodium channels, including NAV1.8 and NAV1.9. Melatonin prevents the influx of Ca2+ by inhibiting calmodulin (CaM). CaM modulates intracellular 5’-AMP levels through the step-wise activation of adenylyl cyclase (AC) and cyclic nucleotide phosphodiesterase (PDE) by the intermediate generation of cAMP. Finally, melatonin modulates the inflammatory response and activation of glial cells by inhibiting the formation of arachidonic acid (AA) via the inhibition of phospholipase A2 (PLA2), which leads to the subsequent inhibition of 5-lipoxygenase (5-LOX) and cyclooxygenase-2 (COX-2) and the reduction in their targets, leukotriene (LT) and prostaglandin E2 (PGE2) respectively. Melatonin also decrease the expression of inducible nitric oxide synthase (iNOS), leading to the decline in nitric oxide (NO) expression.
Paper: Melatonin Moderates the Triangle of Chronic Pain, Sleep Architecture and Immunometabolic Traffic. Shafqat R. Chaudhry, et al. Biomedicines. 2021 Aug;9(8):984. PMC8392406, F1
Pathway figure: Melatonin Moderates the Triangle of Chronic Pain, Sleep Architecture and Immunometabolic Traffic
